MNXR159228: 2-lysophosphatidylcholine O-acyl transferase (22:6(4Z,7Z,10Z,13Z,16Z,19Z)/18:3(9Z,12Z,15Z))

Reaction: 1-22:6(4Z,7Z,10Z,13Z,16Z,19Z)-2-lysophosphatidylcholine + (9Z,12Z,15Z)-octadecatrienoyl-CoA = Phosphatidylcholine(22:6(4Z,7Z,10Z,13Z,16Z,19Z)/18:3(9Z,12Z,15Z)) + CoA
Not balanced or not checked.
Compounds:
- 1-22:6(4Z,7Z,10Z,13Z,16Z,19Z)-2-lysophosphatidylcholine (MNXM1091655; biggM:1agpc226)
- (9Z,12Z,15Z)-octadecatrienoyl-CoA (MNXM1104785; chebi:74034), C39H60N7O17P3S, charge -4, SMILES CC/C=C\C/C=C\C/C=C\CCCCCCCC(=O)SCCNC(=O)CCNC(=O)[C@H](O)C(C)(C)COP(=O)([O-])OP(=O)([O-])OC[C@H]1O[C@@H](N2C=NC3=C2N=CN=C3N)[C@H](O)[C@@H]1OP(=O)([O-])[O-]
- Phosphatidylcholine(22:6(4Z,7Z,10Z,13Z,16Z,19Z)/18:3(9Z,12Z,15Z)) (MNXM1093815; biggM:pc226n3183n3)
- CoA (MNXM727276; chebi:57287), C21H32N7O16P3S, charge -4, SMILES CC(C)(COP(=O)([O-])OP(=O)([O-])OC[C@H]1O[C@@H](N2C=NC3=C2N=CN=C3N)[C@H](O)[C@@H]1OP(=O)([O-])[O-])[C@@H](O)C(=O)NCCC(=O)NCCS

The same reaction in each source database:
- BiGG LPCAT_DHA_ALNA_sn2_c (2-lysophosphatidylcholine O-acyl transferase (22:6(4Z,7Z,10Z,13Z,16Z,19Z)/18:3(9Z,12Z,15Z))): Coenzyme A + Phosphatidylcholine(22:6(4Z,7Z,10Z,13Z,16Z,19Z)/18:3(9Z,12Z,15Z)) = Alpha-Linolenoyl-CoA + 1-22:6(4Z,7Z,10Z,13Z,16Z,19Z)-2-lysophosphatidylcholine
